Organism: Haemophilus influenzae (strain 86-028NP)

Sub-pathway: indole and pyruvate from L-tryptophan
Step 1 of 1: Tryptophanase, gene tnaA (NTHI0831), UniProt Q4QML4, EC 4.1.99.1
  L-tryptophan + H2O = indole + pyruvate + NH4(+) [RHEA:19553]
  Cofactors: pyridoxal 5'-phosphate
  Evidence for the pathway: by sequence model

Pathway: L-tryptophan degradation via pyruvate pathway (amino-acid degradation) in Haemophilus influenzae (strain 86-028NP).
